Lithocholic Acid (part 1 of 2)
Homo sapiens, Comparative Toxicogenomics Database, MeSH D008095

Lithocholic Acid results in increased expression of mRNA:
- ABCB11, ABCG5, GPBAR1, NR1H4, SLCO1B3 (PMID 25055961)
- HIF1A, IL1B, IL6 (PMID 38104874)
- NR0B2, SLC51A, SLC51B (PMID 19562681)
- CD14, CYP24A1 (PMID 19244278)
- ICAM1, VCAM1 (PMID 16582018)
- ABCB1 (PMID 19460946)
- ABCC2 (PMID 20888898)
- ABCC3 (PMID 14570758)
- BGLAP (PMID 20055894)
- CAMP (PMID 19733911)
- CYP26A1 (PMID 18059332)
- CYP3A4 (PMID 17965521)
- FABP6 (PMID 15821044)
- FGF19 (PMID 17696253)
- PLAUR (PMID 19782465)
- PTGS2 (PMID 18648741)
- TNF (PMID 23627780)
- UGT1A3 (PMID 20189675)
- VDR (PMID 20006981)

Lithocholic Acid results in increased expression of protein:
- GOT1, GPT, HIF1A, IL6, TNF (PMID 38104874)
- CFL1, PGK1, RNH1 (PMID 21224350)
- GCLC, GCLM, TXN (PMID 17724089)
- ICAM1, VCAM1 (PMID 16582018)
- CAMP (PMID 19733911)
- CASP3 (PMID 23627780)
- NR0B2 (PMID 30419252)
- VDR (PMID 31472180)
- YY1 (PMID 39368342)

Lithocholic Acid results in decreased expression of protein:
- CCT6A, MMP2, MMP9, TRAP1, WDR1 (PMID 21224350)
- ABCB11, ABCC2, NR1H4 (PMID 39368342)
- ABCA1, SCARB1 (PMID 15883047)

Lithocholic Acid results in increased activity of protein:
- MAPK1, MAPK3 (PMID 19782465)
- ABCC3 (PMID 14570758)
- KCNMB1 (PMID 22945504)
- NR1H4 (PMID 15821044)
- NR1I2 (PMID 22561792)
- PRKCB (PMID 7705931)
- VDR (PMID 21543282)

Lithocholic Acid binds to protein:
- AKR1C2 (PMID 8486699)
- AR (PMID 15206167)
- GPBAR1 (PMID 23566200)
- KCNMB1 (PMID 22123969)
- RXRB (PMID 11939783)
- VDR (PMID 14525957)
- YY1 (PMID 39368342)

Lithocholic Acid results in decreased expression of mRNA:
- ABCA1, SCARB1 (PMID 15883047)
- HLA-B, HLA-C (PMID 8196671)
- CYP7A1 (PMID 25055961)

Lithocholic Acid results in increased phosphorylation of protein:
- HSPB1, RANGAP1, ST3GAL4 (PMID 21224350)
- VDR (PMID 20371703)

Lithocholic Acid results in decreased activity of protein:
- AKR1C1, AKR1C2, AKR1C3 (PMID 12604236)

Lithocholic Acid analog results in increased expression of mRNA:
- CAMP, CD14, ITGAM (PMID 18180267)

Lithocholic Acid affects the expression of mRNA:
- GCLC, GCLM, GSS (PMID 20146260)

Lithocholic Acid affects the expression of protein:
- GCLC, GCLM, GSS (PMID 20146260)

Lithocholic Acid analog binds to protein:
- ALB (PMID 19900495)
- VDR (PMID 20435140)

Lithocholic Acid analog results in increased activity of protein:
- KCNMB1 (PMID 22945504)
- PARP1 (PMID 2120135)

Lithocholic Acid analog results in decreased activity of protein:
- ST3GAL3, ST6GAL1 (PMID 21224350)

Lithocholic Acid results in increased cleavage of protein:
- BID (PMID 19054763)

Lithocholic Acid results in increased activity of protein mutant form:
- CYP3A4 (PMID 19299527)

Lithocholic Acid results in decreased metabolism of protein:
- ITGB1 (PMID 21224350)

Lithocholic Acid results in increased localization of protein:
- NR1I2 (PMID 21977915)

Lithocholic Acid binds to protein mutant form:
- VDR (PMID 14525957)

Lithocholic Acid metabolite results in increased activity of protein:
- VDR (PMID 27871908)

Interactions in context:
- VDR protein promotes the reaction [Lithocholic Acid results in increased expression of ABCB1 mRNA] (PMID 19460946)
- [Lithocholic Acid analog binds to and results in increased activity of NR1H4 protein] which results in increased expression of ABCB11 mRNA (PMID 17963371)
- [Lithocholic Acid binds to and results in increased activity of NR1H4 protein] which results in increased expression of ABCB11 mRNA (PMID 17963371)
- Lithocholic Acid inhibits the reaction [ABCC1 protein results in increased export of 2',7'-bis-(carboxypropyl)-5(6)-carboxyfluorescein] (PMID 16101123)
- [Cyclosporine results in decreased activity of ABCC2 protein] which results in increased abundance of Lithocholic Acid (PMID 26198044)
- [Lithocholic Acid results in increased activity of NR1I2 protein] which results in increased expression of ABCC2 mRNA (PMID 14570758)
- [Lithocholic Acid results in increased activity of NR1I2 protein] which results in increased expression of ABCC3 mRNA (PMID 14570758)
- AKR1C1 protein binds to Lithocholic Acid (PMID 8573067)
- AKR1C2 protein binds to Lithocholic Acid (PMID 8573067)
- EGF protein promotes the reaction [Lithocholic Acid results in increased activity of ALPL protein] (PMID 19646460)
- [Lithocholic Acid co-treated with lysophosphatidic acid] results in increased activity of ALPL protein (PMID 19646460)
- Lithocholic Acid inhibits the reaction [Dihydrotestosterone binds to AR protein] (PMID 15206167)
- Lithocholic Acid inhibits the reaction [Vitamin D results in increased expression of BGLAP mRNA] (PMID 20055894)
- benzyloxycarbonyl-valyl-alanyl-aspartic acid analog inhibits the reaction [Lithocholic Acid results in increased cleavage of and results in increased activity of BID protein] (PMID 19054763)
- [[[Lithocholic Acid results in increased abundance of Reactive Oxygen Species] which results in increased localization of and results in increased activity of FAS protein] which results in increased activity of CASP8 protein] which results in increased cleavage of BID protein (PMID 19054763)
- [[[[Lithocholic Acid results in increased abundance of Reactive Oxygen Species] which results in increased localization of and results in increased activity of FAS protein] which results in increased activity of CASP8 protein] which results in increased cleavage of BID protein] which results in increased activity of CASP9 protein (PMID 19054763)
- [[[[[Lithocholic Acid results in increased abundance of Reactive Oxygen Species] which results in increased localization of and results in increased activity of FAS protein] which results in increased activity of CASP8 protein] which results in increased cleavage of BID protein] which results in increased activity of CASP9 protein] which results in increased activity of CASP3 protein (PMID 19054763)
- BRCA2 protein results in decreased susceptibility to Lithocholic Acid (PMID 20028873)
- HR protein promotes the reaction [Lithocholic Acid results in increased expression of CAMP mRNA] (PMID 22466564)
- [Lithocholic Acid binds to and results in increased activity of VDR protein] which results in increased expression of CAMP mRNA (PMID 19733911)
- benzyloxycarbonyl-valyl-alanyl-aspartic acid analog inhibits the reaction [Lithocholic Acid results in increased cleavage of and results in increased activity of CASP2 protein] (PMID 19054763)
- Lithocholic Acid results in increased cleavage of and results in increased activity of CASP2 protein (PMID 19054763)
- benzyloxycarbonyl-valyl-alanyl-aspartic acid analog inhibits the reaction [Lithocholic Acid results in increased cleavage of and results in increased activity of CASP3 protein] (PMID 19054763)
- Lithocholic Acid results in increased cleavage of and results in increased activity of CASP3 protein (PMID 19054763)
- TNF protein promotes the reaction [Lithocholic Acid results in increased expression of CASP3 protein] (PMID 23627780)
- benzyloxycarbonyl-valyl-alanyl-aspartic acid analog inhibits the reaction [Lithocholic Acid results in increased cleavage of and results in increased activity of CASP8 protein] (PMID 19054763)
- [[Lithocholic Acid results in increased abundance of Reactive Oxygen Species] which results in increased localization of and results in increased activity of FAS protein] which results in increased activity of CASP8 protein (PMID 19054763)
- Lithocholic Acid results in increased cleavage of and results in increased activity of CASP8 protein (PMID 19054763)
- benzyloxycarbonyl-valyl-alanyl-aspartic acid analog inhibits the reaction [Lithocholic Acid results in increased cleavage of and results in increased activity of CASP9 protein] (PMID 19054763)
- Lithocholic Acid results in increased cleavage of and results in increased activity of CASP9 protein (PMID 19054763)
- Lithocholic Acid results in increased localization of [VDR protein co-treated with CAV1 protein] (PMID 20371703)
- Benzo(a)pyrene promotes the reaction [Lithocholic Acid results in increased expression of CD14 mRNA] (PMID 19244278)
- [Lithocholic Acid binds to and results in increased activity of VDR protein] which results in increased expression of CDH1 mRNA (PMID 15489543)
- Lithocholic Acid inhibits the reaction [6-chloro-2,3,4,9-tetrahydro-1H-carbazole-1-carboxamide promotes the reaction [TNF protein results in decreased expression of and affects the localization of CDH1 protein]] (PMID 31472180)
- Lithocholic Acid inhibits the reaction [TNF protein results in decreased expression of and affects the localization of CDH1 protein] (PMID 31472180)
- VDR protein affects the reaction [Lithocholic Acid inhibits the reaction [TNF protein results in decreased expression of CDH1 protein]] (PMID 31472180)
- Lithocholic Acid inhibits the reaction [6-chloro-2,3,4,9-tetrahydro-1H-carbazole-1-carboxamide promotes the reaction [TNF protein results in decreased expression of and affects the localization of CLDN1 protein]] (PMID 31472180)
- Lithocholic Acid inhibits the reaction [TNF protein results in decreased expression of and affects the localization of CLDN1 protein] (PMID 31472180)
- VDR protein affects the reaction [Lithocholic Acid inhibits the reaction [TNF protein results in decreased expression of CLDN1 protein]] (PMID 31472180)
- [PPARA protein co-treated with CREB1 protein] promotes the reaction [Lithocholic Acid results in increased expression of PTGS2 mRNA] (PMID 18648741)
- [Lithocholic Acid binds to VDR protein] which results in decreased activity of CTNNB1 mRNA (PMID 20043299)
- Lithocholic Acid inhibits the reaction [IL1B protein results in increased expression of CXCL8 protein] (PMID 18515093)
- Benzo(a)pyrene promotes the reaction [Lithocholic Acid results in increased expression of CYP24A1 mRNA] (PMID 19244278)
- HR protein inhibits the reaction [Lithocholic Acid results in increased expression of CYP24A1 mRNA] (PMID 22466564)
- [Lithocholic Acid analog binds to and results in increased activity of VDR protein] which results in increased expression of CYP24A1 mRNA (PMID 18180267)
- [Lithocholic Acid binds to and results in increased activity of VDR protein] which results in increased expression of CYP24A1 mRNA (PMID 15489543, 18180267)
- Lithocholic Acid inhibits the reaction [NCOR2 protein binds to CYP24A1 promoter] (PMID 21917910)
- Lithocholic Acid inhibits the reaction [Vitamin D results in increased expression of CYP24A1 mRNA] (PMID 20055894)
- Lithocholic Acid promotes the reaction [VDR protein binds to CYP24A1 promoter] (PMID 21917910)
- Lithocholic Acid promotes the reaction [Tretinoin results in increased expression of CYP26A1 mRNA] (PMID 18059332)
- [Lithocholic Acid results in increased activity of NR1I2 protein] which results in increased expression of CYP3A11 mRNA (PMID 14570758)
- CYP3A4 protein affects the metabolism of Lithocholic Acid (PMID 15708356)
- CYP3A4 protein results in increased hydroxylation of Lithocholic Acid (PMID 36473578)
- [CYP3A4 protein results in increased hydroxylation of Lithocholic Acid] which results in increased abundance of hyodeoxycholic acid (PMID 36473578)
- CYP3A4 protein results in increased metabolism of Lithocholic Acid (PMID 19487251)
- [CYP3A4 protein results in increased metabolism of Lithocholic Acid] which results in increased abundance of 3-ketocholanoic acid (PMID 19487251)
- [CYP3A4 protein results in increased metabolism of Lithocholic Acid] which results in increased abundance of hyodeoxycholic acid (PMID 19487251)
- [CYP3A4 protein results in increased metabolism of Lithocholic Acid] which results in increased abundance of Ursodeoxycholic Acid (PMID 19487251)
- CYP3A4 protein results in increased oxidation of Lithocholic Acid (PMID 31102695)
- [CYP3A4 protein results in increased oxidation of Lithocholic Acid] which results in increased chemical synthesis of 3-ketocholanoic acid (PMID 31102695)
- Ketoconazole inhibits the reaction [CYP3A4 protein results in increased oxidation of Lithocholic Acid] (PMID 31102695)
- [Lithocholic Acid binds to and results in increased activity of VDR protein] which results in increased expression of CYP3A4 mRNA (PMID 15489543, 15578590)
- Lithocholic Acid promotes the reaction [CYP3A4 protein results in increased oxidation of 7-benzyloxy-4-trifluoromethylcoumarin] (PMID 19299527)
- tocotrienol, alpha inhibits the reaction [CYP3A4 protein results in increased oxidation of Lithocholic Acid] (PMID 31102695)
- tocotrienol, delta inhibits the reaction [CYP3A4 protein results in increased oxidation of Lithocholic Acid] (PMID 31102695)
- Tocotrienols inhibits the reaction [CYP3A4 protein results in increased oxidation of Lithocholic Acid] (PMID 31102695)
- VDR protein promotes the reaction [Lithocholic Acid results in increased expression of CYP3A4 mRNA] (PMID 18645036)
- CYP3A5 gene polymorphism affects the reaction [CYP3A5 gene results in increased oxidation of Lithocholic Acid] (PMID 31102695)
- CYP3A5 protein results in increased oxidation of Lithocholic Acid (PMID 31102695)
- [CYP3A5 protein results in increased oxidation of Lithocholic Acid] which results in increased chemical synthesis of 3-ketocholanoic acid (PMID 31102695)
- Ketoconazole inhibits the reaction [CYP3A5 protein results in increased oxidation of Lithocholic Acid] (PMID 31102695)
- plastochromanol 8 inhibits the reaction [CYP3A5 protein results in increased oxidation of Lithocholic Acid] (PMID 31102695)
- tocotrienol, alpha inhibits the reaction [CYP3A5 protein results in increased oxidation of Lithocholic Acid] (PMID 31102695)
- tocotrienol, delta inhibits the reaction [CYP3A5 protein results in increased oxidation of Lithocholic Acid] (PMID 31102695)
- Tocotrienols inhibits the reaction [CYP3A5 protein results in increased oxidation of Lithocholic Acid] (PMID 31102695)
- [Lithocholic Acid analog binds to and results in increased activity of NR1H4 protein] which results in decreased expression of CYP7A1 mRNA (PMID 17963371)
- [Lithocholic Acid binds to and results in increased activity of NR1H4 protein] which results in decreased expression of CYP7A1 mRNA (PMID 17963371)
- DHRS11 protein results in increased oxidation of Lithocholic Acid (PMID 30926317)
- Lithocholic Acid analog inhibits the reaction [EPHA2 protein binds to EFNA1 protein] (PMID 23489211)
- Lithocholic Acid inhibits the reaction [EFNA1 protein binds to EPHA2 protein] (PMID 22529030)
- Lithocholic Acid inhibits the reaction [EPHA2 protein binds to EFNA1 protein] (PMID 21479221)
- Lithocholic Acid inhibits the reaction [[EPHA2 protein binds to EFNA1 protein] which results in increased phosphorylation of EPHA2 protein] (PMID 21479221)
- Lithocholic Acid inhibits the reaction [[EPHB4 protein binds to EFNB2 protein] which results in increased phosphorylation of EPHB4 protein] (PMID 21479221)
- EGF protein promotes the reaction [Lithocholic Acid results in increased activity of TGFB1 protein] (PMID 19646460)
- Lithocholic Acid analog binds to and results in decreased phosphorylation of and results in decreased activity of EPHA2 protein (PMID 23489211)
- Lithocholic Acid binds to and results in decreased activity of EPHA2 protein (PMID 23489211)
- [Lithocholic Acid results in increased abundance of Reactive Oxygen Species] which results in increased activity of FAS protein (PMID 19054763)
- [Lithocholic Acid results in increased abundance of Reactive Oxygen Species] which results in increased localization of and results in increased activity of FAS protein (PMID 19054763)
- Lithocholic Acid results in increased localization of and results in increased activity of FAS protein (PMID 19054763)
- [Lithocholic Acid results in increased activity of NR1H4 protein] which results in increased expression of FGF19 mRNA (PMID 22561792)
- [Lithocholic Acid results in increased activity of NR1I2 protein] which results in increased expression of FGF19 mRNA (PMID 22561792)
- NR1I2 protein promotes the reaction [Lithocholic Acid results in increased expression of FGF19 mRNA] (PMID 17696253)
- [Lithocholic Acid results in increased activity of NFE2L2 protein] which results in increased expression of FTL mRNA (PMID 17724089)
- Buthionine Sulfoximine inhibits the reaction [[Lithocholic Acid results in increased expression of GCLC protein] which results in increased abundance of Glutathione] (PMID 17724089)
- [Lithocholic Acid results in increased activity of NFE2L2 protein] which results in increased expression of GCLC mRNA (PMID 17724089)
- [Lithocholic Acid results in increased expression of GCLC protein] which results in increased abundance of Glutathione (PMID 17724089)
- S-Adenosylmethionine inhibits the reaction [Lithocholic Acid affects the expression of GCLC mRNA] (PMID 20146260)
- S-Adenosylmethionine promotes the reaction [Ursodeoxycholic Acid inhibits the reaction [Lithocholic Acid affects the expression of GCLC mRNA]] (PMID 20146260)
- Ursodeoxycholic Acid inhibits the reaction [Lithocholic Acid affects the expression of GCLC mRNA] (PMID 20146260)
- Buthionine Sulfoximine inhibits the reaction [[Lithocholic Acid results in increased expression of GCLM protein] which results in increased abundance of Glutathione] (PMID 17724089)
- [Lithocholic Acid results in increased activity of NFE2L2 protein] which results in increased expression of GCLM mRNA (PMID 17724089)
- [Lithocholic Acid results in increased expression of GCLM protein] which results in increased abundance of Glutathione (PMID 17724089)
- cucurbitacin B inhibits the reaction [Lithocholic Acid results in increased expression of GOT1 protein] (PMID 38104874)
- Lithocholic Acid analog binds to and results in increased activity of GPBAR1 protein (PMID 18180267)
- Lithocholic Acid binds to and results in increased activity of GPBAR1 protein (PMID 17963371, 18180267, 20023205)
